Organism: Homo sapiens
Source: HPA subcellular, main location

Members (5):
1. IL37, PARM1, SEC31B, TMSB4X, VTA1

Category: Cytosol;Nucleoplasm;Vesicles